Organism: Shewanella sediminis HAW-EB3
Source: RegPrecise 3
Regulator type: Transcription factor
Regulation mode: activator
Size: 3 genes in 1 operons
Method: comparative genomics reconstruction; positions are relative to the first gene's start codon

Regulated operons:
Operon phsA-phsB-phsC
  Site: GCCTATGTGGTTTACCACAATACC at -159 (score 6.6)
  phsA (Ssed_4047): Thiosulfate reductase precursor (EC 1.-.-.-)
  phsB (Ssed_4046): Thiosulfate reductase electron transport protein phsB
  phsC (Ssed_4045): Thiosulfate reductase cytochrome B subunit

Regulon: PhsR regulon
Biological process: Thiosulfate reduction
Effector: Thiosulfate
Regulator family: LuxR
Regulator locus tag: Ssed_4067
Regulog: PhsR - Shewanellaceae
